microRNA: hsa-miR-106a-3p
Species: Homo sapiens
Database: miRTarBase
Content: experimentally tested microRNA to target interactions; genes are those of the organism named

Repressed targets with strong evidence (2):
- FOXQ1 (forkhead box Q1): Luciferase reporter assay, Western blotting, qRT-PCR; PMID 31897182
- SMAD7 (SMAD family member 7): Luciferase reporter assay, Western blotting, Immunohistochemistry (IHC), qRT-PCR, In situ hybridization, Flow cytometry; PMID 32267797

Tested and not found to be a functional target (1):
- PTEN (phosphatase and tensin homolog): Western blot; PMID 27510094

Weak evidence from HITS-CLIP, PMID 19536157 (13):
KLRD1, FAM114A1, FKTN, TASOR2, PDE3A, ZNF532, IGF2R, GOLPH3, ARPC4, ADCYAP1, MOCS2, SLC7A14, IFNLR1

Weak evidence from HITS-CLIP, PMID 22927820 (1):
MKLN1

Weak evidence from HITS-CLIP, PMID 23313552 (6):
- CENPK (centromere protein K)
- CPE (carboxypeptidase E)
- CTPS1 (CTP synthase 1)
- KMT2A (lysine methyltransferase 2A)
- RUNDC1 (RUN domain containing 1)
- SMAD2 (SMAD family member 2)

Weak evidence from HITS-CLIP, PMID 23706177 (5):
KAT7 F2RL2 MRPS10 B4GALT7 TRMT9B

Weak evidence from HITS-CLIP, PMID 23824327 (67):
- LARP4B (La ribonucleoprotein 4B)
- PLIN1 (perilipin 1)
- PIGG (phosphatidylinositol glycan anchor biosynthesis class G (EMM blood group))
- WDR31 (WD repeat domain 31)
- CDK4 (cyclin dependent kinase 4)
- CCR6 (C-C motif chemokine receptor 6)
- SCARB1 (scavenger receptor class B member 1)
- GP2 (glycoprotein 2)
- SMTNL2 (smoothelin like 2)
- ADM2 (adrenomedullin 2)
- FLYWCH2 (FLYWCH family member 2)
- ROMO1 (reactive oxygen species modulator 1)
- SF3A1 (splicing factor 3a subunit 1)
- PSMB5 (proteasome 20S subunit beta 5)
- ZBTB8A (zinc finger and BTB domain containing 8A)
- TASL (TLR adaptor interacting with endolysosomal SLC15A4)
- LILRA2 (leukocyte immunoglobulin like receptor A2)
- DUSP18 (dual specificity phosphatase 18)
- NARS1 (asparaginyl-tRNA synthetase 1)
- ZNF512B (zinc finger protein 512B)
- DYM (dymeclin)
- CYB5D1 (cytochrome b5 domain containing 1)
- LZIC (leucine zipper and CTNNBIP1 domain containing)
- TMCO1 (transmembrane and coiled-coil domains 1)
- MYH11 (myosin heavy chain 11)
- PNRC1 (proline rich nuclear receptor coactivator 1)
- ACP6 (acid phosphatase 6, lysophosphatidic)
- AAGAB (alpha and gamma adaptin binding protein)
- RFC2 (replication factor C subunit 2)
- OMD (osteomodulin)
- MED18 (mediator complex subunit 18)
- AGO3 (argonaute RISC catalytic component 3)
- GPR82 (G protein-coupled receptor 82)
- NKAP (NFKB activating protein)
- SLC38A9 (solute carrier family 38 member 9)
- SNTB2 (syntrophin beta 2)
- FAM9C (family with sequence similarity 9 member C)
- ARL17B (ARF like GTPase 17B)
- ODF4 (outer dense fiber of sperm tails 4)
- HMGB1 (high mobility group box 1)
- FIG4 (FIG4 phosphoinositide 5-phosphatase)
- PLEKHS1 (pleckstrin homology domain containing S1)
- RPS15A (ribosomal protein S15a)
- NIP7 (nucleolar pre-rRNA processing protein NIP7)
- ADAM19 (ADAM metallopeptidase domain 19)
- MASTL (microtubule associated serine/threonine kinase like)
- CINP (cyclin dependent kinase 2 interacting protein)
- SLC35E2B (solute carrier family 35 member E2B)
- POLR2D (RNA polymerase II subunit D)
- PRR23A (proline rich 23A)
- XIAP (X-linked inhibitor of apoptosis)
- NOM1 (nucleolar protein with MIF4G domain 1)
- TERF2 (telomeric repeat binding factor 2)
- SSTR2 (somatostatin receptor 2)
- FAM120AOS (family with sequence similarity 120 member A opposite strand)
- NFE2L1 (NFE2 like bZIP transcription factor 1)
- SLC35E3 (solute carrier family 35 member E3)
- PTGR2 (prostaglandin reductase 2)
- ANKRD9 (ankyrin repeat domain 9)
- ZNF383 (zinc finger protein 383)
- PDP2 (pyruvate dehydrogenase phosphatase catalytic subunit 2)
- RAB11FIP1 (RAB11 family interacting protein 1)
- DICER1 (dicer 1, ribonuclease III)
- KDELR1 (KDEL endoplasmic reticulum protein retention receptor 1)
- ZNF431 (zinc finger protein 431)
- CYP20A1 (cytochrome P450 family 20 subfamily A member 1)
- BMERB1 (bMERB domain containing 1)

Weak evidence from HITS-CLIP, PMID 27418678 (6):
- RNF149 (ring finger protein 149)
- TIAM2 (TIAM Rac1 associated GEF 2)
- LYSET (lysosomal enzyme trafficking factor)
- RAB3IP (RAB3A interacting protein)
- CDC42EP3 (CDC42 effector protein 3)
- RAI1 (retinoic acid induced 1)

Weak evidence from PAR-CLIP, HITS-CLIP, PMID 21572407 (1):
LONRF3

Weak evidence from PAR-CLIP, PMID 20371350 (4):
- IGFBP5 (insulin like growth factor binding protein 5)
- PURA (purine rich element binding protein A)
- SESN3 (sestrin 3)
- ZNF507 (zinc finger protein 507)

Weak evidence from PAR-CLIP, PMID 21572407 (13):
- AKAP10 (A-kinase anchoring protein 10)
- SLBP (stem-loop histone mRNA binding protein)
- SUMO1 (small ubiquitin like modifier 1)
- DNAJC10 (DnaJ heat shock protein family (Hsp40) member C10)
- PPP6R1 (protein phosphatase 6 regulatory subunit 1)
- HMGXB4 (HMG-box containing 4)
- FRS2 (fibroblast growth factor receptor substrate 2)
- MFF (mitochondrial fission factor)
- HIGD1A (HIG1 hypoxia inducible domain family member 1A)
- SPCS3 (signal peptidase complex subunit 3)
- RPS6KA5 (ribosomal protein S6 kinase A5)
- HIF1A (hypoxia inducible factor 1 subunit alpha)
- TENT5A (terminal nucleotidyltransferase 5A)

Weak evidence from PAR-CLIP, PMID 22012620 (7):
RPRD2 SLC28A2 RRAS2 PEX13 BUB1 COX20 GTF2A1

Weak evidence from PAR-CLIP, PMID 22100165 (3):
- CDADC1 (cytidine and dCMP deaminase domain containing 1)
- CDK19 (cyclin dependent kinase 19)
- FKBP1A (FKBP prolyl isomerase 1A)

Weak evidence from PAR-CLIP, PMID 22291592 (1):
PLXDC1

Weak evidence from PAR-CLIP, PMID 23446348 (13):
- TRIM59 (tripartite motif containing 59)
- SPTBN2 (spectrin beta, non-erythrocytic 2)
- PALM2AKAP2 (PALM2 and AKAP2 fusion)
- CLIC4 (CLIC family member 4)
- ZNF354B (zinc finger protein 354B)
- BCAT1 (branched chain amino acid transaminase 1)
- ZNF417 (zinc finger protein 417)
- ZNRF2 (zinc and ring finger 2)
- TRIM66 (tripartite motif containing 66)
- KMO (kynurenine 3-monooxygenase)
- NCAPD2 (non-SMC condensin I complex subunit D2)
- KLHL15 (kelch like family member 15)
- ZNF226 (zinc finger protein 226)

Weak evidence from PAR-CLIP, PMID 23592263 (15):
ATG12, BUB3, CABP4, CALM2, CHML, DDX3X, G3BP2, G6PC1, HSPA8, MLLT10, MRPL52, PHLDA2, RBFOX2, RPS27A, SESN2

Weak evidence from PAR-CLIP, PMID 24398324 (2):
GATA6, PARP15

Weak evidence from PAR-CLIP, PMID 26701625 (1):
UBC

Weak evidence from PAR-CLIP, PMID 27292025 (22):
- ARSA (arylsulfatase A)
- CANX (calnexin)
- DSTYK (dual serine/threonine and tyrosine protein kinase)
- GPR161 (G protein-coupled receptor 161)
- GPR75 (G protein-coupled receptor 75)
- GRSF1 (G-rich RNA sequence binding factor 1)
- MAPKAPK5 (MAPK activated protein kinase 5)
- MREG (melanoregulin)
- ORC1 (origin recognition complex subunit 1)
- OSTM1 (osteoclastogenesis associated transmembrane protein 1)
- PLEKHG2 (pleckstrin homology and RhoGEF domain containing G2)
- PPP1R3G (protein phosphatase 1 regulatory subunit 3G)
- PRPF38A (pre-mRNA processing factor 38A)
- QSOX1 (quiescin sulfhydryl oxidase 1)
- RESF1 (retroelement silencing factor 1)
- SALL1 (spalt like transcription factor 1)
- SIGLEC9 (sialic acid binding Ig like lectin 9)
- SPATA2 (spermatogenesis associated 2)
- SPTLC3 (serine palmitoyltransferase long chain base subunit 3)
- TIMM50 (translocase of inner mitochondrial membrane 50)
- ZNF217 (zinc finger protein 217)
- ZNF607 (zinc finger protein 607)

Weak evidence from RNA-seq, PMID 33037409 (2):
- STAT3 (signal transducer and activator of transcription 3)
- AURKA (aurora kinase A)
